Tetrahydrofolate interconversion in Thermoanaerobacter pseudethanolicus (strain ATCC 33223 / 39E) (Clostridium thermohydrosulfuricum)

Class: One-carbon metabolism

Member: Formate--tetrahydrofolate ligase, gene fhs (Teth39_0303), UniProt B0KC36, EC 6.3.4.3
  (6S)-5,6,7,8-tetrahydrofolate + formate + ATP = (6R)-10-formyltetrahydrofolate + ADP + phosphate [RHEA:20221]
  Evidence for the pathway: by sequence model
Member: Serine hydroxymethyltransferase, gene glyA (Teth39_0524), UniProt B0K742, EC 2.1.2.1
  (6R)-5,10-methylene-5,6,7,8-tetrahydrofolate + glycine + H2O = (6S)-5,6,7,8-tetrahydrofolate + L-serine [RHEA:15481]
  Cofactors: pyridoxal 5'-phosphate
  Location: Cytoplasm
  Evidence for the pathway: by sequence model
